Caption: CRISPRi efficiently represses pgi transcription, increasing l-lysine production. (a) Central metabolic pathway. The notation in red represents the reduced transcription of pgi due to CRISPRi-mediated repression. (b) Gene and sequences targeted by dCas9. (c) Amino acid titers (g/L) of the control and test strains (N = 9 per strain) were determined upon glucose depletion. The error bars represent the standard deviation of samples. *p ≤ 0.05 and ***p ≤ 0.001.
Paper: Corynebacterium glutamicum Metabolic Engineering with CRISPR Interference (CRISPRi). Sara Cleto, et al. ACS Synth Biol. 2016 May 20;5(5):375-385. PMC4877668, F1
Pathway figure: CRISPRi efficiently represses pgi transcription, increasing l-lysine production
